A compound

## Properties
- Formula: C15H10O3
- Exact mass: 238.0630
- Mol weight: 238.24

## Reactions
- S-Adenosyl-L-methionine + this compound <=> S-Adenosyl-L-homocysteine + 7-Methoxyisoflavone (R07375, EC 2.1.1.150)

The compound described above: 7-Hydroxyisoflavone
KEGG compound C15615

## Comment
- Generic compound in reaction hierarchy

## Cross-references
- PubChem: 17396606
- ChEBI: 12256
- NIKKAJI: J270.628H
